Interactome Analysis Reveals a Novel Role for RAD6 in the Regulation of Proteasome Activity and Localization in Response to DNA Damage
Interactome Analysis Reveals a Novel Role for RAD6 in the Regulation of Proteasome Activity and Localization in Response to DNA Damage. Hongli An, et al. Mol Cell Biol. 2017 Mar 15;37(6):e00419-16. PMC5335506, F2a

Proteasome-related events potentially participate in the RAD6-mediated DNA damage response. (A) Network analysis of the RAD6-interacting proteins before X-ray irradiation. The numbers near the connecting lines between proteins refer to the number of times that the two specific proteins appeared in one pathway, which was analyzed by use of the indicated database. (B) KEGG pathway analysis of the RAD6-interacting proteins before X-ray irradiation. Drug metabolism-cytochrome P4 …, drug metabolism-cytochrome P450; Metabolism of xenobiotics by cy …, metabolism of xenobiotics by cytochrome P450; Leukocyte transendothelial migr, leukocyte transendothelial migration; Complement and coagulation casc, complement and coagulation cascade; Nicotinate and nicotinamide met, nicotinate and nicotinamide metabolism. (C) Network analysis of the RAD6-interacting proteins after X-ray irradiation. The numbers near the connecting lines between proteins refer to the number of times that the two specific proteins appeared in one pathway, which was analyzed by use of the indicated database. (D) KEGG pathway analysis of the RAD6-interacting proteins after X-ray irradiation. Phosphatidylinositol signaling …, phosphatidylinositol signaling system; Valine, leucine and isoleucine …, valine, leucine, and isoleucine degradation; Benzoate degradation via CoA li …, benzoate degradation via coenzyme A ligase; Synthesis and degradation of ke …, synthesis and degradation of ketone bodies; Amyotrophic lateral sclerosis …, amyotrophic lateral sclerosis (ALS). (E) STRING protein network analysis of the RAD6-interacting proteins before X-ray irradiation. (F) STRING protein network analysis of the RAD6-interacting proteins after X-ray irradiation.

Candidate Homo sapiens genes, from OCR of the figure and alias matching: XCL1, LBR, GIPC1, NAMPT, MET, MYL6B, EIF3F, EMD, KEAP1, TNMD, ABCD3, NF2, FLOT2, EIF3C, EED, PSMD3, ADA, SRP14, AAAS, NIN, PSMF1, SPTA1, TPM4, PGAM4, TPR, BTAF1, PGAM1, CPSF3, DSG2, ADAR, SRSF3, CD2AP, BUB3, CAT, NONO
